Caption: The Aβ precursor protein (APP) is processed in one of two main pathways that yield either Aβ peptides or non-amyloidogenic products. If APP is sequentially cleaved by the α-secretase, and then, the γ-secretase, then nonamyloidogenic products form. However, if APP is cleaved by β-secretase and then γ-secretase, then Aβ is produced. As Aβ peptides continue to be produced, they form low-n oligomers, fibrils and eventually plaques. It is believed that soluble low-n oligomers produce the neuronal and cytotoxic injury in Alzheimer's disease.
Paper: The 12/15Lipoxygenase as an emerging therapeutic target for Alzheimer's disease. Yash B. Joshi, et al. Trends Pharmacol Sci. ;36(3):181-186. PMC4355395, F1
Pathway figure: The 12/15Lipoxygenase as an emerging therapeutic target for Alzheimer's disease
